# kinE to ogt operon

Organism: Bacillus subtilis 168
Source: SubtiWiki

Genes in order:
1. kinE (BSU_13530): two-component sensor kinase
2. ogt (BSU_13540): O6-methylguanine DNA alkyltransferase

Sigma factor: sigA
